Reaction: 2 a reduced ferredoxin [iron-sulfur] cluster + 2 H(+) + 1-18:2-2-16:1-monogalactosyldiacylglycerol + O2 = 2 an oxidized ferredoxin [iron-sulfur] cluster + 1-18:3-2-16:1-monogalactosyldiacylglycerol + 2 H2O
Mass and charge balanced.

The same reaction in each source database:
- MetaCyc: 1-18:2-2-16:1-monogalactosyldiacylglycerol + dioxygen + 2 a reduced ferredoxin [iron-sulfur] cluster + 2 H+ => 1-18:3-2-16:1-monogalactosyldiacylglycerol + 2 H2O + 2 an oxidized ferredoxin [iron-sulfur] cluster

Names: sn-2 acyl-lipid omega-3 desaturase (ferredoxin)
EC numbers: 1.14.19.35 (sn-2 acyl-lipid omega-3 desaturase (ferredoxin))
Source identifiers: MetaCyc RXN-8297
MetaNetX MNXR122234
